Formation and Regulation Mechanism of Ascorbic Acid in Sweet Pepper and Chili Pepper at Different Growth Stages
Formation and Regulation Mechanism of Ascorbic Acid in Sweet Pepper and Chili Pepper at Different Growth Stages. Zhe Zhang, et al. Foods. 2025 Nov;14(21). PMC12608016, F12

Ascorbate biosynthesis and recycling pathway
